RHEA:15541: 2,4-dihydroxy-7-methoxy-2H-1,4-benzoxazin-3(4H)-one 2-D-glucosyltransferase

Enzyme classification: EC 2.4.1.202, 2,4-dihydroxy-7-methoxy-2H-1,4-benzoxazin-3(4H)-one 2-D-glucosyltransferase
Equation: DIMBOA + UDP-alpha-D-glucose = DIMBOA beta-D-glucoside + UDP + H(+)
Left side:
- DIMBOA: CHEBI:18048; formula C9H9NO5, charge 0; SMILES COc1ccc2c(c1)OC(O)C(=O)N2O
- UDP-alpha-D-glucose [UDP-α-D-glucose(2−)]: CHEBI:58885; formula C15H22N2O17P2, charge -2; SMILES O=c1ccn([C@@H]2O[C@H](COP(=O)([O-])OP(=O)([O-])O[C@H]3O[C@H](CO)[C@@H](O)[C@H](O)[C@H]3O)[C@@H](O)[C@H]2O)c(=O)[nH]1
Right side:
- DIMBOA beta-D-glucoside [(2R)-DIMBOA glucoside]: CHEBI:37573; formula C15H19NO10, charge 0; SMILES COc1ccc2c(c1)O[C@H](O[C@@H]1O[C@H](CO)[C@@H](O)[C@H](O)[C@H]1O)C(=O)N2O
- UDP [UDP(3−)]: CHEBI:58223; formula C9H11N2O12P2, charge -3; SMILES O=c1ccn([C@@H]2O[C@H](COP(=O)([O-])OP(=O)([O-])[O-])[C@@H](O)[C@H]2O)c(=O)[nH]1
- H(+) [hydron]: CHEBI:15378; formula H, charge 1; SMILES [H+]
Reaction SMILES (left to right): COC1=CC=C2C(=C1)OC(O)C(=O)N2O.O=C1C=CN([C@@H]2O[C@H](COP(=O)([O-])OP(=O)([O-])O[C@H]3O[C@H](CO)[C@@H](O)[C@H](O)[C@H]3O)[C@@H](O)[C@H]2O)C(=O)N1>>COC1=CC2=C(C=C1)N(O)C(=O)[C@@H](O[C@@H]1O[C@H](CO)[C@@H](O)[C@H](O)[C@H]1O)O2.O=C1C=CN([C@@H]2O[C@H](COP(=O)([O-])OP(=O)([O-])[O-])[C@@H](O)[C@H]2O)C(=O)N1.[H+]
Status: approved, chemically balanced.
Gene Ontology function: GO:0047254 2,4-dihydroxy-7-methoxy-2H-1,4-benzoxazin-3(4H)-one 2-D-glucosyltransferase activity
Cross-references: MetaCyc RXN-7022; KEGG R04579

Enzymes curated in Swiss-Prot (2 proteins, 1 organisms):
- Zea mays (Maize): BX9, DIMBOA UDP-glucosyltransferase BX9 (B4G072; experimental; PMID:11851909, PMID:16666853); Bx8, DIMBOA UDP-glucosyltransferase BX8 (Q8W2B7; experimental; PMID:11851909, PMID:16666853)

Literature: PMID:11851909, PMID:16666853
